Pathway: peptidoglycan biosynthesis
Organism: Polynucleobacter asymbioticus (strain DSM 18221 / CIP 109841 / QLW-P1DMWA-1) (Polynucleobacter necessarius subsp. asymbioticus)

Class: Cell wall biogenesis

Member: D-alanine--D-alanine ligase, gene ddl (Pnuc_0169), UniProt A4SV76, EC 6.3.2.4
  2 D-alanine + ATP = D-alanyl-D-alanine + ADP + phosphate + H(+) [RHEA:11224]
  Cofactors: Mg(2+), Mn(2+)
  Location: Cytoplasm
  Function: Cell wall formation.
  Evidence for the pathway: by sequence model
Member: Phospho-N-acetylmuramoyl-pentapeptide-transferase, gene mraY (Pnuc_0164), UniProt A4SV71, EC 2.7.8.13
  UDP-N-acetyl-alpha-D-muramoyl-L-alanyl-gamma-D-glutamyl-meso-2,6-diaminopimeloyl-D-alanyl-D-alanine + di-trans,octa-cis-undecaprenyl phosphate = di-trans,octa-cis-undecaprenyl diphospho-N-acetyl-alpha-D-muramoyl-L-alanyl-D-glutamyl-meso-2,6-diaminopimeloyl-D-alanyl-D-alanine + UMP [RHEA:28386]
  Cofactors: Mg(2+)
  Location: Cell inner membrane; Multi-pass membrane protein
  Evidence for the pathway: by sequence model
Member: UDP-N-acetylglucosamine 1-carboxyvinyltransferase, gene murA (Pnuc_0105), UniProt A4SV13, EC 2.5.1.7
  phosphoenolpyruvate + UDP-N-acetyl-alpha-D-glucosamine = UDP-N-acetyl-3-O-(1-carboxyvinyl)-alpha-D-glucosamine + phosphate [RHEA:18681]
  Location: Cytoplasm
  Evidence for the pathway: by sequence model
Member: UDP-N-acetylenolpyruvoylglucosamine reductase, gene murB (Pnuc_0289), UniProt A4SVJ6, EC 1.3.1.98
  UDP-N-acetyl-alpha-D-muramate + NADP(+) = UDP-N-acetyl-3-O-(1-carboxyvinyl)-alpha-D-glucosamine + NADPH + H(+) [RHEA:12248]
  Cofactors: FAD
  Location: Cytoplasm
  Evidence for the pathway: by sequence model
Member: UDP-N-acetylmuramate--L-alanine ligase, gene murC (Pnuc_0168), UniProt A4SV75, EC 6.3.2.8
  UDP-N-acetyl-alpha-D-muramate + L-alanine + ATP = UDP-N-acetyl-alpha-D-muramoyl-L-alanine + ADP + phosphate + H(+) [RHEA:23372]
  Location: Cytoplasm
  Evidence for the pathway: by sequence model
Member: UDP-N-acetylglucosamine--N-acetylmuramyl-(pentapeptide) pyrophosphoryl-undecaprenol N-acetylglucosamine transferase, gene murG (Pnuc_0167), UniProt A4SV74, EC 2.4.1.227
  di-trans,octa-cis-undecaprenyl diphospho-N-acetyl-alpha-D-muramoyl-L-alanyl-D-glutamyl-meso-2,6-diaminopimeloyl-D-alanyl-D-alanine + UDP-N-acetyl-alpha-D-glucosamine = di-trans,octa-cis-undecaprenyl diphospho-[N-acetyl-alpha-D-glucosaminyl-(1->4)]-N-acetyl-alpha-D-muramoyl-L-alanyl-D-glutamyl-meso-2,6-diaminopimeloyl-D-alanyl-D-alanine + UDP + H(+) [RHEA:31227]
  Location: Cell inner membrane; Peripheral membrane protein; Cytoplasmic side
  Evidence for the pathway: by sequence model
